beta-alanine biosynthesis II in an organism that the file does not name
Subsystem of OptFlux repository model iCyp752, a genome-scale metabolic model of an organism that the file does not name. It holds 1 reaction and 1 gene.
The model file names no subsystems; reactions are grouped by the subsystem or pathway that their identifiers have in BiGG, VMH, KEGG or MetaCyc, so a group may be only a fragment of its pathway.

1. Propanoate:CoA ligase (AMP-forming) (rxn00674), EC 6.2.1.1
   ATP + CoA + Propionate => PPi + AMP + Propionyl-CoA  (cytosol)
   Genes: PCC8801_3513